superpathway of pyrimidine ribonucleosides degradation
Source: HumanCyc, through Pathway Commons. Organism: Homo sapiens.
The pairs below are inferred automatically from reactions and complexes. Any citations are for those, not for the pair itself.

Network:
CDA catalyses a step that precedes the step catalysed by UPP1 [PMID 7488099, 7923172, 9850074, 12849978, 15689149, 19291308]; UPP2 [PMID 6087295, 7488099, 7923172, 8001985, 8422236, 9305963 and 7 more].
DPYD catalyses a step that precedes the step catalysed by DPYS [PMID 1512248, 8083224, 8221682, 8973361, 9718352, 14705962].
DPYS catalyses a step that precedes the step catalysed by UPB1 [PMID 9718352, 10989446, 11508704, 15385443].
UPP1 catalyses a step that precedes the step catalysed by DPYD [PMID 7488099, 8083224, 9850074, 12849978, 14705962, 19291308].
UPP2 catalyses a step that precedes the step catalysed by DPYD [PMID 1512248, 6087295, 7488099, 8083224, 8221682, 9305963 and 5 more].
N-carbamoyl-beta-alaninate is consumed under control of UPB1 [PMID 11508704, 15385443].
5,6-dihydrouracil is consumed under control of DPYS [PMID 8973361, 9718352].
uridine is consumed under control of UPP1 [PMID 7488099, 9850074, 12849978, 19291308]; UPP2 [PMID 7488099, 11278417, 12084455, 12849978, 19291308].
cytidine is consumed under control of CDA [PMID 7923172, 8001985, 8422236, 14744791, 15087440, 15689149].
uracil is consumed under control of DPYD [PMID 1512248, 8083224, 8221682, 14705962].
hydrogenphosphate is consumed under control of UPP1 [PMID 7488099, 9850074, 12849978, 19291308]; UPP2 [PMID 7488099, 12849978, 19291308].
N-carbamoyl-beta-alaninate is used to produce ammonium [PMID 10542323, 12450676, 15385443]; beta-alanine zwitterion [PMID 15385443].
5,6-dihydrouracil is used to produce N-carbamoyl-beta-alaninate [PMID 8973361, 9718352].
uridine is used to produce alpha-D-ribose 1-phosphate(2-), uracil [PMID 7488099, 11278417, 12084455, 12849978, 19291308].
cytidine is used to produce ammonium, uridine [PMID 7923172, 8001985, 8422236, 14744791, 15087440, 15689149].
uracil is used to produce 5,6-dihydrouracil [PMID 1260500, 1512248, 8083224, 8221682]; uridine [PMID 7488099, 11278417, 12084455, 12849978, 19291308].
alpha-D-ribose 1-phosphate(2-) is used to produce uridine [PMID 7488099, 11278417, 12084455, 12849978, 19291308].
CDA controls production of ammonium, uridine [PMID 7923172, 8001985, 8422236, 14744791, 15087440, 15689149].
DPYD controls production of 5,6-dihydrouracil [PMID 1512248, 8083224, 8221682, 14705962].
DPYS controls production of N-carbamoyl-beta-alaninate [PMID 8973361, 9718352].
UPB1 controls production of ammonium [PMID 10989446, 11508704, 15385443]; beta-alanine zwitterion [PMID 11508704, 15385443].
UPP1 controls production of alpha-D-ribose 1-phosphate(2-), uracil [PMID 7488099, 9850074, 12849978, 19291308].
UPP2 controls production of uracil [PMID 6087295, 7488099, 9305963, 11278417, 12084455, 12849978 and 1 more]; alpha-D-ribose 1-phosphate(2-) [PMID 7488099, 11278417, 12084455, 12849978, 19291308].
uridine reacts with hydrogenphosphate [PMID 7488099, 11278417, 12084455, 12849978, 19291308].
uracil reacts with alpha-D-ribose 1-phosphate(2-) [PMID 7488099, 11278417, 12084455, 12849978, 19291308].

Genes (6): CDA, DPYD, DPYS, UPB1, UPP1, UPP2
Small molecules (9): 5,6-dihydrouracil; N-carbamoyl-beta-alaninate; alpha-D-ribose 1-phosphate(2-); ammonium; beta-alanine zwitterion; cytidine; hydrogenphosphate; uracil; uridine